Organism: Corynebacterium jeikeium (strain K411)

Sub-pathway: protein N(6)-(lipoyl)lysine from octanoyl-[acyl-carrier-protein]
Step 1 of 2: Octanoyltransferase, gene lipB (jk0706), UniProt Q4JWD9, EC 2.3.1.181
  octanoyl-[ACP] + L-lysyl-[protein] = N(6)-octanoyl-L-lysyl-[protein] + holo-[ACP] + H(+) [RHEA:17665]
  Location: Cytoplasm
  Function: Catalyzes the transfer of endogenously produced octanoic acid from octanoyl-acyl-carrier-protein onto the lipoyl domains of lipoate-dependent enzymes. Lipoyl-ACP can also act as a substrate although octanoyl-ACP is likely to be the physiological substrate.
  Evidence for the pathway: by sequence model
Step 2 of 2: Lipoyl synthase, gene lipA (jk0705), UniProt Q4JWE0, EC 2.8.1.8
  [[Fe-S] cluster scaffold protein carrying a second [4Fe-4S](2+) cluster] + N(6)-octanoyl-L-lysyl-[protein] + 2 oxidized [2Fe-2S]-[ferredoxin] + 2 S-adenosyl-L-methionine + 4 H(+) = [[Fe-S] cluster scaffold protein] + N(6)-[(R)-dihydrolipoyl]-L-lysyl-[protein] + 4 Fe(3+) + 2 hydrogen sulfide + 2 5'-deoxyadenosine + 2 L-methionine + 2 reduced [2Fe-2S]-[ferredoxin] [RHEA:16585]
  Cofactors: [4Fe-4S] cluster
  Location: Cytoplasm
  Evidence for the pathway: by sequence model

Pathway: protein lipoylation via endogenous pathway (protein modification) in Corynebacterium jeikeium (strain K411).
